A biochemical reaction

Equation:
2-Hydroxyethylenedicarboxylate <=> Acetylenedicarboxylate + H2O

Compounds:
* H2O (C00001, H2O)
* Acetylenedicarboxylate (C03248, C4H2O4)
* 2-Hydroxyethylenedicarboxylate (C03981, C4H4O5)

Substrate-product pairs:
* Acetylenedicarboxylate / 2-Hydroxyethylenedicarboxylate (RC01096)

This reaction is 2-hydroxyethylenedicarboxylate hydro-lyase.
KEGG reaction R04177

Enzymes:
* 4.2.1.73 protoaphin-aglucone dehydratase (cyclizing) (EC 4.1.1.78)
